Organism: Penicillium bialowiezense CBS 227.28
Core enzymes: NR-PKS, TC (Pyr4), PT (UbiA), PPPS

Genes, in cluster order
- brvA (BDO47151.1; 2146 aa, -): polyketide synthase BrvA
- brvB (BDO47152.1; 325 aa, -): UbiA-like prenyltransferase BrvB
- brvC (BDO47153.1; 360 aa, -): geranylgeranyl pyrophosphate synthase BrvC
- brvD (BDO47154.1; 518 aa, +): cytochrome P450 monooxygenase BrvD
- brvE (BDO47155.1; 472 aa, -): FAD-dependent monooxygenase BrvE
- brvF (BDO47156.1; 243 aa, -): terpene cyclase BrvF
- brvG (BDO47157.1; 266 aa, -): short-chain dehydrogenase/reductase BrvG
- brvH (BDO47158.1; 516 aa, +): cytochrome P450 monooxygenase BrvH
- brvI (BDO47159.1; 505 aa, -): cytochrome P450 monooxygenase BrvI
- brvJ (BDO47160.1; 298 aa, -): 2OG-Fe(II)-dependent dioxygenase BrvJ
- brvK (BDO47161.1; 571 aa, -): putative glycosyl hydrolase BrvK
- brvL (BDO47162.1; 499 aa, +): acetyltransferase BrvL
- brvM (BDO47163.1; 575 aa, +): major facilitator superfamily transporter BrvM
- brvN (BDO47164.1; 347 aa, -): metallo-hydrolase BrvN
- brvO (BDO47165.1; 416 aa, +): SAM-dependent decarboxylase BrvO

References: PMID 36196912, doi:10.1002/anie.202210938

The cluster makes brevione E (FunBGCs FBGC00036).